L-tryptophan biosynthesis in Escherichia coli (strain ATCC 8739 / DSM 1576 / NBRC 3972 / NCIMB 8545 / WDCM 00012 / Crooks)

Class: Amino-acid biosynthesis

Sub-pathway: L-tryptophan from chorismate
Step 5 of 5: Tryptophan synthase alpha chain, gene trpA (EcolC_2367), UniProt B1ITJ5, EC 4.2.1.20
  (1S,2R)-1-C-(indol-3-yl)glycerol 3-phosphate + L-serine = D-glyceraldehyde 3-phosphate + L-tryptophan + H2O [RHEA:10532]
  Evidence for the pathway: by sequence model
Step 5 of 5: Tryptophan synthase beta chain, gene trpB (EcolC_2366), UniProt B1ITJ4, EC 4.2.1.20
  (1S,2R)-1-C-(indol-3-yl)glycerol 3-phosphate + L-serine = D-glyceraldehyde 3-phosphate + L-tryptophan + H2O [RHEA:10532]
  Cofactors: pyridoxal 5'-phosphate
  Function: The beta subunit is responsible for the synthesis of L-tryptophan from indole and L-serine.
  Evidence for the pathway: by sequence model
